Left side:
- 4-O-(ADP-D-ribosyl)-L-aspartyl-[protein]: GENERIC:13832; reactive part 4-O-(ADP-D-ribosyl)-L-aspartyl residue (CHEBI:138102)
- H2O [water]: CHEBI:15377; formula H2O, charge 0; SMILES O
Right side:
- L-aspartyl-[protein]: GENERIC:9867; reactive part L-aspartate residue (CHEBI:29961)
- ADP-D-ribose [ADP-D-ribose(2−)]: CHEBI:57967; formula C15H21N5O14P2, charge -2; SMILES Nc1ncnc2c1ncn2[C@@H]1O[C@H](COP(=O)([O-])OP(=O)([O-])OC[C@H]2OC(O)[C@H](O)[C@@H]2O)[C@@H](O)[C@H]1O
- H(+) [hydron]: CHEBI:15378; formula H, charge 1; SMILES [H+]
Reaction SMILES (left to right): *N[C@@H](CC(=O)OC1O[C@H](COP(=O)([O-])OP(=O)([O-])OC[C@H]2O[C@@H](N3C=NC4=C3N=CN=C4N)[C@H](O)[C@@H]2O)[C@@H](O)[C@H]1O)C(*)=O.[H]O[H]>>*N[C@@H](CC(=O)[O-])C(*)=O.NC1=C2/N=C\N([C@@H]3O[C@H](COP(=O)([O-])OP(=O)([O-])OC[C@H]4OC(O)[C@H](O)[C@@H]4O)[C@@H](O)[C@H]3O)C2=NC=N1.[H+]
Status: approved, chemically balanced.

Enzymes curated in Swiss-Prot (133 proteins, 105 organisms):
- Archaeoglobus fulgidus (strain ATCC 49558 / DSM 4304 / JCM 9628 / NBRC 100126 / VC-16): AF_1521, ADP-ribose glycohydrolase AF_1521 (O28751; physiological direction left-to-right; experimental; PMID:23474714)
- Chikungunya virus (strain S27-African prototype) (CHIKV): Polyprotein P1234 (Q8JUX6; physiological direction left-to-right; experimental; PMID:28143925, PMID:28150709)
- Hepatitis E virus genotype 1 (isolate Human/Pakistan/Sar-55) (HEV-1): ORF1, Non-structural polyprotein pORF1 (P33424; experimental; PMID:27440879)
- Homo sapiens (Human): MACROD2, ADP-ribose glycohydrolase MACROD2 (A1Z1Q3; physiological direction left-to-right; experimental; PMID:23474714); MACROD1, ADP-ribose glycohydrolase MACROD1 (Q9BQ69; physiological direction left-to-right; experimental; PMID:23474714)
- Human coronavirus 229E (HCoV-229E): 1a, Replicase polyprotein 1a (P0C6U2; physiological direction left-to-right; experimental; PMID:37242344); rep, Replicase polyprotein 1ab (P0C6X1; physiological direction left-to-right; experimental; PMID:37242344)
- Rubella virus (RUBV): NSP, Non-structural polyprotein p200 (G3M8F4; experimental; PMID:38289106)
- Sindbis virus (SINV): Polyprotein P1234 (P03317; physiological direction left-to-right; experimental; PMID:28150709)
- Staphylococcus aureus (strain Mu50 / ATCC 700699): SAV0325, Protein-ADP-ribose hydrolase (P67343; physiological direction left-to-right; experimental; PMID:26166706, PMID:39270823)
- Streptococcus pyogenes serotype M5 (strain Manfredo): SpyM50868, Protein-ADP-ribose hydrolase (P0DN70; physiological direction left-to-right; experimental; PMID:26166706, PMID:39270823)
- Venezuelan equine encephalitis virus (strain Trinidad donkey) (VEEV): Polyprotein P1234 (P27282; physiological direction left-to-right; experimental; PMID:28150709)
- Alphavirus salmon subtype 1 (SAV1) (Salmon pancreas disease virus subtype 1): Polyprotein P1234 (Q8JJX1; physiological direction left-to-right; by similarity)
- Alphavirus salmon subtype 2 (SAV2) (Sleeping disease virus): Polyprotein P1234 (Q8QL53; physiological direction left-to-right; by similarity)
- Aura virus (AURAV): Polyprotein P1234 (Q86924; physiological direction left-to-right; by similarity)
- Avian hepatitis E virus (isolate Chicken/California/Meng) (AHEV): ORF1, Non-structural polyprotein pORF1 (Q6QLN1; by similarity)
- Avian infectious bronchitis virus (strain Beaudette CK) (IBV): 1a, Replicase polyprotein 1a (P0C6V4; physiological direction left-to-right; by similarity); rep, Replicase polyprotein 1ab (P0C6Y2; physiological direction left-to-right; by similarity)
- Avian infectious bronchitis virus (strain Beaudette) (IBV): 1a, Replicase polyprotein 1a (P0C6V3; physiological direction left-to-right; by similarity); rep, Replicase polyprotein 1ab (P0C6Y1; physiological direction left-to-right; by similarity)
- Avian infectious bronchitis virus (strain M41) (IBV): 1a, Replicase polyprotein 1a (P0C6V5; physiological direction left-to-right; by similarity); rep, Replicase polyprotein 1ab (P0C6Y3; physiological direction left-to-right; by similarity)
- Barmah forest virus (BFV): Polyprotein P1234 (P87515; physiological direction left-to-right; by similarity)
- Bat coronavirus 133/2005 (BtCoV) (BtCoV/133/2005): 1a, Replicase polyprotein 1a (P0C6F7; physiological direction left-to-right; by similarity); rep, Replicase polyprotein 1ab (P0C6W1; physiological direction left-to-right; by similarity)
- Bat coronavirus 279/2005 (BtCoV) (BtCoV/279/2005): 1a, Replicase polyprotein 1a (P0C6F5; physiological direction left-to-right; by similarity); rep, Replicase polyprotein 1ab (P0C6V9; physiological direction left-to-right; by similarity)
- Bat coronavirus 512/2005 (BtCoV) (BtCoV/512/2005): rep, Replicase polyprotein 1ab (P0C6W0; physiological direction left-to-right; by similarity)
- Bat coronavirus HKU3 (BtCoV) (SARS-like coronavirus HKU3): 1a, Replicase polyprotein 1a (P0C6F8; physiological direction left-to-right; by similarity); rep, Replicase polyprotein 1ab (P0C6W2; physiological direction left-to-right; by similarity)
- Bat coronavirus HKU4 (BtCoV) (BtCoV/HKU4/2004): 1a, Replicase polyprotein 1a (P0C6T4; physiological direction left-to-right; by similarity); rep, Replicase polyprotein 1ab (P0C6W3; physiological direction left-to-right; by similarity)
- Bat coronavirus HKU5 (BtCoV) (BtCoV/HKU5/2004): 1a, Replicase polyprotein 1a (P0C6T5; physiological direction left-to-right; by similarity); rep, Replicase polyprotein 1ab (P0C6W4; physiological direction left-to-right; by similarity)
- Bat coronavirus HKU9 (BtCoV) (BtCoV/HKU9): 1a, Replicase polyprotein 1a (P0C6T6; physiological direction left-to-right; by similarity); rep, Replicase polyprotein 1ab (P0C6W5; physiological direction left-to-right; by similarity)
- Bat coronavirus Rp3/2004 (BtCoV/Rp3/2004) (SARS-like coronavirus Rp3): 1a, Replicase polyprotein 1a (P0C6T7; physiological direction left-to-right; by similarity); rep, Replicase polyprotein 1ab (P0C6W6; physiological direction left-to-right; by similarity)
- Bebaru virus (BEBV): Polyprotein P1234 (H6STZ4; physiological direction left-to-right; by similarity)
- Bos taurus (Bovine): MACROD1, ADP-ribose glycohydrolase MACROD1 (Q2KHU5; by similarity)
- Bovine coronavirus (strain 98TXSF-110-ENT) (BCoV-ENT) (BCV): 1a, Replicase polyprotein 1a (P0C6T8; physiological direction left-to-right; by similarity); rep, Replicase polyprotein 1ab (P0C6W7; physiological direction left-to-right; by similarity)
- Bovine coronavirus (strain 98TXSF-110-LUN) (BCoV-LUN) (BCV): 1a, Replicase polyprotein 1a (P0C6T9; physiological direction left-to-right; by similarity); rep, Replicase polyprotein 1ab (P0C6W8; physiological direction left-to-right; by similarity)
- Bovine coronavirus (strain Mebus) (BCoV) (BCV): 1a, Replicase polyprotein 1a (P0C6U0; physiological direction left-to-right; by similarity); rep, Replicase polyprotein 1ab (P0C6W9; physiological direction left-to-right; by similarity)
- Bovine coronavirus (strain Quebec) (BCoV) (BCV): 1a, Replicase polyprotein 1a (P0C6U1; physiological direction left-to-right; by similarity); rep, Replicase polyprotein 1ab (P0C6X0; physiological direction left-to-right; by similarity)
- Buggy Creek virus (BUGCV): Polyprotein P1234 (H6STZ6; physiological direction left-to-right; by similarity)
- Chikungunya virus (strain 37997) (CHIKV): Polyprotein P1234 (Q5XXP4; physiological direction left-to-right; by similarity)
- Eastern equine encephalitis virus (EEEV) (Eastern equine encephalomyelitis virus): Polyprotein P1234 (Q66580; physiological direction left-to-right; by similarity)
- Eastern equine encephalitis virus (strain Florida 91-469) (EEEV) (Eastern equine encephalomyelitis virus): Polyprotein P1234 (Q4QXJ8; physiological direction left-to-right; by similarity)
- Eastern equine encephalitis virus (strain PE-0.0155) (EEEV) (Eastern equine encephalomyelitis virus): Polyprotein P1234 (Q306W6; physiological direction left-to-right; by similarity)
- Eastern equine encephalitis virus (strain PE-3.0815) (EEEV) (Eastern equine encephalomyelitis virus): Polyprotein P1234 (Q306W8; physiological direction left-to-right; by similarity)
- Eidolon helvum bat coronavirus CMR704-P12 (Ei-BatCoV_C704): rep, Replicase polyprotein 1ab (A0A2Z4EVM4; physiological direction left-to-right; by similarity)
- Eilat virus (EILV): Polyprotein P1234 (J9U6E6; physiological direction left-to-right; by similarity)
- Feline coronavirus (strain FIPV WSU-79/1146) (FCoV): rep, Replicase polyprotein 1ab (Q98VG9; physiological direction left-to-right; by similarity)
- Getah virus (GETV): Polyprotein P1234 (Q5Y389; physiological direction left-to-right; by similarity)
- Hepatitis E virus genotype 1 (isolate Human/Burma) (HEV-1): ORF1, Non-structural polyprotein pORF1 (P29324; by similarity)
- Hepatitis E virus genotype 1 (isolate Human/China/HeBei/1987) (HEV): ORF1, Non-structural polyprotein pORF1 (Q81862; by similarity)
- Hepatitis E virus genotype 1 (isolate Human/India/Hyderabad) (HEV-1): ORF1, Non-structural polyprotein pORF1 (Q9WC28; by similarity)
- Hepatitis E virus genotype 1 (isolate Human/Myanmar/HEVNE8L) (HEV-1): ORF1, Non-structural polyprotein pORF1 (Q04610; by similarity)
- Hepatitis E virus genotype 2 (isolate Human/Mexico) (HEV-2): ORF1, Non-structural polyprotein pORF1 (Q03495; by similarity)
- Hepatitis E virus genotype 3 (isolate Human/United States/US2) (HEV-3): ORF1, Non-structural polyprotein pORF1 (Q9YLR1; by similarity)
- Hepatitis E virus genotype 3 (isolate Swine/United States/swUS1) (HEV-3) (Hepatitis E virus genotype 3 (isolate Swine/United States/Meng)): ORF1, Non-structural polyprotein pORF1 (Q6J8G2; by similarity)
- Hepatitis E virus genotype 4 (isolate Human/China/T1) (HEV-4) (Hepatitis E virus genotype 4 (isolate Human/China/Ct1)): ORF1, Non-structural polyprotein pORF1 (Q9IVZ9; by similarity)
- Human coronavirus HKU1 (isolate N1) (HCoV-HKU1): 1a, Replicase polyprotein 1a (P0C6U3; physiological direction left-to-right; by similarity); rep, Replicase polyprotein 1ab (P0C6X2; physiological direction left-to-right; by similarity)
- Human coronavirus HKU1 (isolate N2) (HCoV-HKU1): 1a, Replicase polyprotein 1a (P0C6U4; physiological direction left-to-right; by similarity); rep, Replicase polyprotein 1ab (P0C6X3; physiological direction left-to-right; by similarity)
- Human coronavirus HKU1 (isolate N5) (HCoV-HKU1): 1a, Replicase polyprotein 1a (P0C6U5; physiological direction left-to-right; by similarity); rep, Replicase polyprotein 1ab (P0C6X4; physiological direction left-to-right; by similarity)
- Human coronavirus NL63 (HCoV-NL63): rep, Replicase polyprotein 1ab (P0C6X5; physiological direction left-to-right; by similarity)
- Human coronavirus OC43 (HCoV-OC43): 1a, Replicase polyprotein 1a (P0C6U7; physiological direction left-to-right; by similarity); rep, Replicase polyprotein 1ab (P0C6X6; physiological direction left-to-right; by similarity)
- Mayaro virus (strain Brazil) (MAYV): Polyprotein P1234 (Q8QZ73; physiological direction left-to-right; by similarity)
- Middelburg virus: Polyprotein nsP1234 (P03318; physiological direction left-to-right; by similarity)
- Middle East respiratory syndrome-related coronavirus (isolate United Kingdom/H123990006/2012) (MERS-CoV) (Betacoronavirus England 1): 1a, Replicase polyprotein 1a (K9N638; physiological direction left-to-right; by similarity); rep, Replicase polyprotein 1ab (K9N7C7; physiological direction left-to-right; by similarity)
- Murine coronavirus (strain 2) (MHV-2) (Murine hepatitis virus): 1a, Replicase polyprotein 1a (P0C6U9; physiological direction left-to-right; by similarity); rep, Replicase polyprotein 1ab (P0C6X8; physiological direction left-to-right; by similarity)
- Murine coronavirus (strain A59) (MHV-A59) (Murine hepatitis virus): 1a, Replicase polyprotein 1a (P0C6V0; physiological direction left-to-right; by similarity); rep, Replicase polyprotein 1ab (P0C6X9; physiological direction left-to-right; by similarity)
- Murine coronavirus (strain JHM) (MHV-JHM) (Murine hepatitis virus): 1a, Replicase polyprotein 1a (P0C6V1; physiological direction left-to-right; by similarity); rep, Replicase polyprotein 1ab (P0C6Y0; physiological direction left-to-right; by similarity)
- Mus musculus (Mouse): Macrod2, ADP-ribose glycohydrolase MACROD2 (Q3UYG8; by similarity); Macrod1, ADP-ribose glycohydrolase MACROD1 (Q922B1; by similarity)
- Ndumu virus (NDUV): Polyprotein P1234 (H6SU00; physiological direction left-to-right; by similarity)
- O'nyong-nyong virus (strain Gulu) (ONNV): Polyprotein P1234 (P13886; physiological direction left-to-right; by similarity)
- O'nyong-nyong virus (strain Igbo Ora) (ONNV) (Igbo Ora virus): Polyprotein P1234 (O90370; physiological direction left-to-right; by similarity)
- O'nyong-nyong virus (strain SG650) (ONNV): Polyprotein P1234 (O90368; physiological direction left-to-right; by similarity)
- Pacific salmon nidovirus (PsNV): rep, Replicase polyprotein 1ab (A0AAE6IRP8; physiological direction left-to-right; by similarity)
- Porcine epidemic diarrhea virus (strain CV777) (PEDV): 1a, Replicase polyprotein 1a (P0C6V6; physiological direction left-to-right; by similarity); rep, Replicase polyprotein 1ab (P0C6Y4; physiological direction left-to-right; by similarity)
- Porcine transmissible gastroenteritis coronavirus (strain Purdue) (TGEV): rep, Replicase polyprotein 1ab (P0C6Y5; physiological direction left-to-right; by similarity)
- Rattus norvegicus (Rat): Macrod1, ADP-ribose glycohydrolase MACROD1 (Q8K4G6; by similarity)
- Ross river virus (strain NB5092) (RRV): Polyprotein P1234 (P13887; physiological direction left-to-right; by similarity)
- Ross river virus (strain T48) (RRV): Polyprotein nsP1234 (P13888; physiological direction left-to-right; by similarity)
- Rubella virus (strain BRD1) (RUBV): Non-structural polyprotein p200 (Q6X2U4; by similarity)
- Rubella virus (strain BRDII) (RUBV): Non-structural polyprotein p200 (Q6X2U2; by similarity)
- Rubella virus (strain Cendehill) (RUBV): Non-structural polyprotein p200 (Q9J6K9; by similarity)
- Rubella virus (strain M33) (RUBV): Non-structural polyprotein p200 (Q86500; by similarity)
- Rubella virus (strain RA27/3 vaccine) (RUBV): Non-structural polyprotein p200 (O40955; by similarity)
- Rubella virus (strain RN-UK86) (RUBV): Non-structural polyprotein p200 (Q8BCR0; by similarity)
- Rubella virus (strain TO-336 vaccine) (RUBV): Non-structural polyprotein p200 (Q99IE7; by similarity)
- Rubella virus (strain TO-336) (RUBV): Non-structural polyprotein p200 (Q99IE5; by similarity)
- Rubella virus (strain Therien) (RUBV): Non-structural polyprotein p200 (P13889; by similarity)
- Sagiyama virus (SAGV): Polyprotein P1234 (Q9JGL0; physiological direction left-to-right; by similarity)
- Semliki forest virus (SFV): Polyprotein P1234 (P08411; physiological direction left-to-right; by similarity)
- Severe acute respiratory syndrome coronavirus (SARS-CoV): 1a, Replicase polyprotein 1a (P0C6U8; physiological direction left-to-right; by similarity); rep, Replicase polyprotein 1ab (P0C6X7; physiological direction left-to-right; by similarity)
- Severe acute respiratory syndrome coronavirus 2 (2019-nCoV) (SARS-CoV-2): Replicase polyprotein 1a (P0DTC1; physiological direction left-to-right; curator inference; PMID:32908316, PMID:37242344); rep, Replicase polyprotein 1ab (P0DTD1; physiological direction left-to-right; curator inference; PMID:37242344)
- Sindbis virus subtype Ockelbo (strain Edsbyn 82-5) (OCKV) (Ockelbo virus): Polyprotein P1234 (P27283; physiological direction left-to-right; by similarity)
- Southern elephant seal virus (SESV): Polyprotein P1234 (H6SU02; physiological direction left-to-right; by similarity)
- Staphylococcus aureus (strain COL): SACOL0396, Protein-ADP-ribose hydrolase (Q5HIW9; physiological direction left-to-right; by similarity)
- Staphylococcus aureus (strain MRSA252): SAR0322, Protein-ADP-ribose hydrolase (Q6GJZ1; physiological direction left-to-right; by similarity)
- Staphylococcus aureus (strain MSSA476): SAS0302, Protein-ADP-ribose hydrolase (Q6GCE6; physiological direction left-to-right; by similarity)
- Staphylococcus aureus (strain MW2): MW0302, Protein-ADP-ribose hydrolase (Q8NYB7; physiological direction left-to-right; by similarity)
- Staphylococcus aureus (strain N315): SA0314, Protein-ADP-ribose hydrolase (P67344; physiological direction left-to-right; by similarity)
- Streptococcus pyogenes serotype M1: SPy_1216, Protein-ADP-ribose hydrolase (Q99ZI6; physiological direction left-to-right; by similarity)
- Streptococcus pyogenes serotype M18 (strain MGAS8232): spyM18_1168, Protein-ADP-ribose hydrolase (Q8P0X2; physiological direction left-to-right; by similarity)
- Streptococcus pyogenes serotype M3 (strain ATCC BAA-595 / MGAS315): SpyM3_0856, Protein-ADP-ribose hydrolase (P0DC28; physiological direction left-to-right; by similarity)
- Streptococcus pyogenes serotype M3 (strain SSI-1): SPs1056, Protein-ADP-ribose hydrolase (P0DC29; physiological direction left-to-right; by similarity)
- Streptococcus pyogenes serotype M6 (strain ATCC BAA-946 / MGAS10394): M6_Spy0919, Protein-ADP-ribose hydrolase (Q5XC09; physiological direction left-to-right; by similarity)
- Treponema medium: Protein-ADP-ribose hydrolase (Q93RG0; physiological direction left-to-right; by similarity)
- Venezuelan equine encephalitis virus (VEEV): Polyprotein P1234 (Q8V294; physiological direction left-to-right; by similarity)
- Venezuelan equine encephalitis virus (strain 3880) (VEEV): Polyprotein P1234 (P36327; physiological direction left-to-right; by similarity)
- Venezuelan equine encephalitis virus (strain Mena II) (VEEV): Polyprotein P1234 (Q9WJC7; physiological direction left-to-right; by similarity)
- Venezuelan equine encephalitis virus (strain P676) (VEEV): Polyprotein P1234 (P36328; physiological direction left-to-right; by similarity)
- Western equine encephalitis virus (WEEV): Polyprotein P1234 (P13896; physiological direction left-to-right; by similarity)
- Whataroa virus (WHATV): Polyprotein P1234 (H6SU08; physiological direction left-to-right; by similarity)
- Xenopus laevis (African clawed frog): macrod2, ADP-ribose glycohydrolase MACROD2 (Q6PAV8; by similarity)

Literature: PMID:28143925, PMID:26166706

These participants make up RHEA:54428: 4-O-(ADP-D-ribosyl)-L-aspartyl-[protein] + H2O = L-aspartyl-[protein] + ADP-D-ribose + H(+)
